ATP8B2-CDC50B P4-ATPase complex
Type: complex
Organism: Homo sapiens
Identifier: SIGNOR-C673
Members: ATP8B2, TMEM30B

Curated causal relations that act on it:
ATP8B2 (Phospholipid-transporting ATPase ID) is a component of ATP8B2-CDC50B P4-ATPase complex (complex).
  Evidence (PMID 30509129; Homo sapiens): P4-ATPases, a subfamily of the P-type ATPase super-family, are conserved in all eukaryotes (Table 1) (33, 34). P4-ATPases form heteromeric complexes with members of the CDC50 protein family. CDC50 proteins are reminiscent of the β-subunit of oligomeric P2C-ATPases such as Na+/K+ and H+/K+ pumps, another subfamily of the P-type ATPase superfamily (Fig. 1) (18, 35–38). Most human P4-ATPases form heterodimers with CDC50 proteins, which contain 2 transmembrane (TM) segments and a glycosylated exoplasmic domain (Fig. 1) (25, 29, 37, 39–41). Mammalian CDC50A and CDC50B seem to be expressed in many tissues, whereas CDC50C is specifically expressed in spermatocytes and spermatids

TMEM30B (Cell cycle control protein 50B) is a component of ATP8B2-CDC50B P4-ATPase complex (complex).
  Evidence (PMID 30509129; Homo sapiens): P4-ATPases, a subfamily of the P-type ATPase super-family, are conserved in all eukaryotes (Table 1) (33, 34). P4-ATPases form heteromeric complexes with members of the CDC50 protein family. CDC50 proteins are reminiscent of the β-subunit of oligomeric P2C-ATPases such as Na+/K+ and H+/K+ pumps, another subfamily of the P-type ATPase superfamily (Fig. 1) (18, 35–38). Most human P4-ATPases form heterodimers with CDC50 proteins, which contain 2 transmembrane (TM) segments and a glycosylated exoplasmic domain (Fig. 1) (25, 29, 37, 39–41). Mammalian CDC50A and CDC50B seem to be expressed in many tissues, whereas CDC50C is specifically expressed in spermatocytes and spermatids